# PDE6D-RPGR complex

Organism: Homo sapiens
Source: CORUM
Cell line: HEK293T cells
Purification: coimmunoprecipitation
Reference: PMID 33808286

The human RPGR gene consists of at least 22 exons encoding three major transcript isoforms: RPGR-ex1-19, RPGR-skip14/15, and RPGR-ORF15. RPGR-ex1-19 is the widely expressed full-length isoform of RPGR which includes all exons from 1 through 19, whereas RPGR-skip14/15 is generated by the alternative splicing of exons 14 and 15. Notably, skipping of exons 14 and 15 during splicing leads to an in-frame deletion in RPGR transcripts. Both the full-length isoform RPGR-ex1-19 and the isoform RPGR-skip14/15 form a complex with PDE6D.

Subunits (2):
- PDE6D (phosphodiesterase 6D): Retinal rod rhodopsin-sensitive cGMP 3',5'-cyclic phosphodiesterase subunit delta
- RPGR (retinitis pigmentosa GTPase regulator): X-linked retinitis pigmentosa GTPase regulator

Functions: cilium; visual perception
Drugs: Dipyridamole is a PDE6 photoreceptor inhibitor (PMID: 2555675).
